# S0-S0:*-*:*-*
KEGG reaction class RC00227 (atom-type changes at the reaction centre, the different atoms and the matched atoms)

## Substrate-product pairs
  Sulfur / Hydrogen sulfide

## Reactions
  Hydrogen sulfide + 2 Ferricytochrome c <=> Sulfur + 2 Ferrocytochrome c + 2 H+ (R09499)
  4 Sulfur + 4 H2O + Oxygen <=> 2 Hydrogen sulfide + 2 Sulfite (R07365)
  Hydrogen sulfide + NADP+ <=> Sulfur + NADPH + H+ (R10438)
  Hydrogen sulfide + NAD+ <=> Sulfur + NADH + H+ (R10419)
  Sulfur + Reduced acceptor <=> Hydrogen sulfide + Acceptor (R03533)

## Pathways
  Sulfur metabolism (rn00920)
  Metabolic pathways (rn01100)
  Microbial metabolism in diverse environments (rn01120)

## Orthologs
  sulfur oxygenase/reductase [EC:1.13.11.55] (K16952)
  sulfur reductase molybdopterin subunit (K17219)
  sulfur reductase FeS subunit (K17220)
  sulfur reductase membrane anchor (K17221)
